MNXR183000: reaction in the MetaNetX namespace

Reaction: CMP + (Gal)1(GalNAc)1(Neu5Ac)2(Ser/Thr)1 = CMP-N-acetyl-beta-neuraminate + (Gal)1(GalNAc)1(Neu5Ac)1(Ser/Thr)1
Not balanced or not checked.

The same reaction in each source database:
- ModelSEED rxn39527: CMP-N-acetylneuraminate + (Gal)1(GalNAc)1(Neu5Ac)1(Ser/Thr)1 = CMP + (Gal)1(GalNAc)1(Neu5Ac)2(Ser/Thr)1
